# streptomycin 6-kinase
KEGG ortholog K04343
Symbol: strB
EC: 2.7.1.72

[Reactions catalysed]
* ATP + Streptomycin <=> ADP + Streptomycin 6-phosphate (R02225)

[Functional classification]
* KEGG Orthology (KO) > Brite Hierarchies > Protein families: signaling and cellular processes > Antimicrobial resistance genes
* Enzymes > 2. Transferases > 2.7  Transferring phosphorus-containing groups > 2.7.1  Phosphotransferases with an alcohol group as acceptor > 2.7.1.72  streptomycin 6-kinase
* Antimicrobial resistance genes > Gene variants > Aminoglycoside resistance genes > O-Phosphotransferases
* Antimicrobial resistance: KEGG signatures [br01600.html] > Signature KOs for antimicrobial resistance

[Genes in model organisms]
* Pseudomonas aeruginosa PAO1: str

[Cross-references]
* COG: COG3570
* GO: 0050300

[References]
* Shaw KJ et al. Molecular genetics of aminoglycoside resistance genes and familial relationships of the aminoglycoside-modifying enzymes. Microbiol Rev 57:138-63 (1993) PMID:8385262
* Sundin GW and Bender CL. Dissemination of the strA-strB streptomycin-resistance genes among commensal and pathogenic bacteria from humans, animals, and plants. Mol Ecol 5:133-43 (1996) PMID:9147689
